Curated chemical-gene interactions, Comparative Toxicogenomics Database
Organism: Bos taurus

Interactions in context:
- [PNP protein co-treated with Dithiothreitol co-treated with Guanosine] results in increased chemical synthesis of the compound (PMID 12388830)
- [PNP protein co-treated with Dithiothreitol co-treated with Inosine] results in increased chemical synthesis of the compound (PMID 12388830)

Compound: Arsenites (MeSH D018053)
